Curated chemical-gene interactions, Comparative Toxicogenomics Database
Organism: Homo sapiens

The compound results in decreased expression of protein:
- ALDH1A1, CASP1, CD44, CDH2, HIF1A, HK2, IL18, IL1B, LDHA, NLRP3, NOS2, PDK1, PKM, PYCARD, SLC2A1, TLR4 (PMID 36847822)

The compound results in increased expression of protein:
- CD24, CDH1 (PMID 36847822)

The compound results in decreased expression of mRNA:
- CDH2, SLC2A1 (PMID 36847822)

The compound results in increased expression of mRNA:
- CDH1 (PMID 36847822)

Interactions in context:
- the compound inhibits the reaction [[Lipopolysaccharides co-treated with Adenosine Triphosphate] results in increased expression of CASP1 protein] (PMID 36847822)
- the compound inhibits the reaction [[Lipopolysaccharides co-treated with Adenosine Triphosphate] results in increased expression of IL18 protein] (PMID 36847822)
- the compound inhibits the reaction [[Lipopolysaccharides co-treated with Adenosine Triphosphate] results in increased expression of IL1B mRNA] (PMID 36847822)
- the compound inhibits the reaction [[Lipopolysaccharides co-treated with Adenosine Triphosphate] results in increased expression of MMP2 mRNA] (PMID 36847822)
- the compound inhibits the reaction [[Lipopolysaccharides co-treated with Adenosine Triphosphate] results in increased expression of MMP9 mRNA] (PMID 36847822)
- the compound inhibits the reaction [[Lipopolysaccharides co-treated with Adenosine Triphosphate] results in increased expression of NLRP3 protein] (PMID 36847822)
- the compound inhibits the reaction [[Lipopolysaccharides co-treated with Adenosine Triphosphate] results in increased expression of NOS2 protein] (PMID 36847822)

Effects on cell and tissue processes:
- the compound results in decreased canonical glycolysis, in Breast, Cell Line, Tumor (PMID 36847822)
- the compound results in decreased lactate metabolic process, in Breast, Cell Line, Tumor (PMID 36847822)
- the compound results in increased negative regulation of epithelial to mesenchymal transition, in Breast, Cell Line, Tumor (PMID 36847822)
- the compound results in increased negative regulation of glucose import, in Breast, Cell Line, Tumor (PMID 36847822)
- the compound results in increased positive regulation of ATP biosynthetic process, in Breast, Cell Line, Tumor (PMID 36847822)
- the compound results in increased positive regulation of cellular respiration, in Breast, Cell Line, Tumor (PMID 36847822)
- the compound inhibits the reaction [[Lipopolysaccharides co-treated with Adenosine Triphosphate] results in increased positive regulation of wound healing], in Breast, Cell Line, Tumor (PMID 36847822)
- the compound affects tricarboxylic acid cycle, in Breast, Cell Line, Tumor (PMID 36847822)

Compound: ubiquinone-O (MeSH C109863)
